Ergotamine tartrate and anhydrous caffeine
KEGG drug D07600
Also called: Cafergot (TN); Migergot (TN)

Properties:
* Component: Ergotamine tartrate, Anhydrous caffeine

Efficacy:
* Antimigraine

Classification:
* Anatomical Therapeutic Chemical (ATC) classification > N NERVOUS SYSTEM > N02 ANALGESICS > N02C ANTIMIGRAINE PREPARATIONS > N02CA Ergot alkaloids > N02CA52 Ergotamine, combinations excl. psycholeptics
* USP drug classification > Antimigraine Agents > Ergot Alkaloids > Caffeine/ Ergotamine Tartrate

Comment:
* ATC code: N02CA52
* Product: D07600<US>

Cross-references:
* PubChem: 96024449
